TAK-243
Homo sapiens, Comparative Toxicogenomics Database, MeSH C000622638

TAK-243 results in increased sumoylation of protein:
- AAAS, AATF, ABLIM1, ACTL6A, ACTR2, ACTR3, ADAMTS1, ADAMTS6, ADARB2, ADK, AFG2B, AGPS, AGRN, AHCY, AHDC1, AHR, AHRR, ALDH3A1, ALDH3B1, ALDOA, ALKBH5, ALX1, ANAPC5, ANAPC7, ANGEL2, ANKRD1, ANLN, ANP32E, AP3S1, AP4B1, ARC, ARHGAP11A, ARHGAP23, ARID5A, ARID5B, ARK2N, ARL14EP, ARMC9, ARMCX1, ASNS, ASPM, ASXL1, ATAD5, ATE1, ATF3, ATF4, ATF6, ATF6B, ATF7IP, ATP5F1B, ATP5F1C, ATRX, AURKB, BAG2, BAZ1A, BBX, BCAT1, BCCIP, BCL9L, BCOR, BDNF, BHLHE40, BHLHE41, BLM, BLZF1, BNIP2, BRAT1, BRD9, BRIP1, BRIX1, BRMS1, BUB1, BUB3, PRMT2IP, C1D, C20orf96, C4BPB, C5orf22, C8orf48, CALU, CAPN2, CAPZA1, CAPZA2, CASP8AP2, CAVIN1, CBS, CBX2, CCAR2, CCDC121, CCDC14, CCDC77, CCDC82, CCDC97, CCN1, CCN2, CCT3, CCT5, CCT7, CD63, CDC16, CDC23, CDC25A, CDC25B, CDC45, CDC7, CDC73, CDCA2, CDCA4, CDCA7L, CDCA8, CDK1, CDK2, CDK5RAP1, CDK9, CDKAL1, CDT1, CEBPB, CENPQ, CENPT, CEP295, CEP57, CEP72, CEP78, CEP95, CFAP263, CFD, CFL1, CHD1L, CHD9, CHEK1, CIAPIN1, CITED2, CKB, CLP1, CLSPN, CLTCL1, CLU, COA1, COMMD4, COPS3, COPS5, CPS1, CREB3L2, CRELD2, CSNK2A2, CSRNP1, CSRP1, CSRP2, CTSL, CWF19L2 (PMID 31285264)
- CYC1, CYCS, DAPK3, DAXX, DBF4, DCAF13, DCAF6, DCTN4, DDB2, DDN, DDX1, DDX11, DDX24, DDX43, DDX47, DDX49, DDX5, DDX50, DDX52, DDX56, DEPDC1, DHFR, DHPS, DHRS2, DHX40, DMRTA1, DNA2, DNAAF5, DNAH14, DNAJA1, DNAJB6, DNAJC8, DNMT3B, DNTTIP1, DNTTIP2, DPH1, DROSHA, DSN1, DSTN, DTL, DUS2, DUS3L, DUSP11, DUSP5, E2F7, E4F1, EAPP, EBNA1BP2, ECH1, ECT2, EED, EGR2, EIF2B3, EIF2S1, EIF2S3, EIF3D, EIF3H, EIF3I, EIF3K, EIF4A1, EIF4E, EIF5A, EIF6, ELAC2, ELF2, ELF3, EMC1, EME1, EMSY, ENDOG, ENO1, EP300, EPAS1, ERCC1, ERCC4, ERCC6L2, ERI2, ESCO2, ESD, ESF1, ESS2, ETAA1, ETS1, ETS2, ETV3, ETV4, ETV5, EXO1, EXOC2, EXOSC10, EXOSC2, EXOSC3, EXOSC5, EXOSC9, EYA4, EZHIP, FAHD2B, FAM111A, FAM161A, FAM216A, FAM50A, FANCB, FARSA, FBL, FBLN1, FBN1, FBN2, FBRSL1, FEN1, FIGNL1, FIRRM, FIZ1, FOS, FOXF1, FOXL2, FOXM1, FRG1, FRMD6, FRMD8, FST, FTO, FTSJ3, G6PD, GAPDH, GATAD1, GDI2, GGNBP2, GID8, GLIS1, GLIS2, GMEB1, GMEB2, GNL3L, GOPC, GPANK1, GPATCH2L, GPATCH4, GRAMD1A, GRK6, GRN, GRWD1, GSE1, GSS, GTF2F1, GTPBP4, GTSE1, HAGHL, HAPSTR1, HASPIN, HAUS7 (PMID 31285264)
- HBP1, HDAC2, HDAC5, HDGFL2, HDX, HELLS, HIF1A, HIPK1, HIPK2, HIPK3, HJURP, HLTF, HMCES, HMG20B, HMGXB3, HMGXB4, HMX3, HNRNPA0, HNRNPF, HNRNPH1, HNRNPH2, HNRNPM, HR, HROB, HSF1, HSF2, HSPA6, HSPA8, HSPB1, HYI, ID3, IDI1, IFFO2, IFI16, IGFBP7, IK, ILF2, IMPDH1, IMPDH2, INCENP, ING3, INTS11, INTS12, INTS13, INTS7, INTS8, IQCK, IRF2BP1, ITGB3BP, ITM2C, JMJD1C, JMJD6, JRK, JUN, KANSL1L, KANSL2, KAT5, KCTD15, KDM1A, KDM3B, KDM4A, KDM4B, KDM7A, KIAA1586, KIF18A, KIF22, KIF23, KIF2C, KLF10, KLF3, KLF5, KLF6, KLF7, KLF9, KLHL24, KNL1, KNOP1, KRT18, KYNU, LAMB3, LAMTOR5, LARP4, LARS1, LAS1L, LDB1, LDHA, LDHB, LIN37, LIN54, LONRF3, LPIN1, LRIF1, LRP1, LRRC42, LRRC8D, LSS, LTBP2, LTBP3, LTBP4, LTN1, MACROD1, MAD1L1, MAEA, MAF, MAFF, MAGEA3, MAGEC1, MAGED1, MAGEF1, MAML1, MAML2, MAP7D1, MAP7D3, MARCHF7, MASTL, MAT2A, MAZ, MBD4, MCM10, MCM3, MCM7, MCPH1, MDFIC, MDH1, MDH2, MDM2, ME1, MECOM, MED12, MED14, MED17, MED25, MED6, MED8, MEF2C, MEF2D, MELK, METTL14, MIDEAS, MIS18A, MIS18BP1, MITD1, MKX, MLF2, MLH3, MLLT1, MLST8, MOAP1, MPHOSPH6, MRE11 (PMID 31285264)
- MRPL2, MRPL24, MRPL3, MRPL4, MRPS15, MRPS34, MRPS7, MSANTD4, MSH2, MSH6, MSL2, MSX1, MTAP, MTBP, MTF2, MTFR2, MTREX, MTUS1, MUS81, MVP, MXI1, MYBL1, MYBL2, MYC, MYL12A, MYL6, MYNN, MYOCD, MZF1, N4BP2L2, NACC2, NAP1L3, NARF, NBN, NCAPG2, NCOA1, NCOA2, NCOA4, NCOR1, NCOR2, NDUFA13, NDUFB10, NDUFB9, NDUFS1, NEIL3, NET1, NFATC2IP, NFE2L2, NFS1, NIT2, NKRF, NLN, NOL10, NOP16, NOSIP, NOVA2, NPAT, NPEPPS, NPM3, NQO1, NR3C1, NR4A2, NRIP1, NSD1, NSL1, NSMCE1, NSMCE2, NSMCE3, NSMCE4A, NSUN2, NSUN5, NTHL1, NUAK1, NUDT5, NUMA1, NUP155, NUP98, NVL, NXF1, OBI1, ODF2, OPA1, ORC1, PA2G4, PAF1, PAICS, PARPBP, PATZ1, PBX1, PCDHB5, PCYT1A, PDCD2, PDCD4, PDCD7, PDE2A, PEX2, PFKM, PHAX, PHF11, PHF13, PHF20, PHF20L1, PHF8, PHLDA2, PI4K2B, PIAS1, PIAS2, PIAS3, PIAS4, PITX1, PKM, PLAGL1, PLAGL2, PLEKHA2, PLEKHG4, PMF1, PMPCA, PNKP, PNRC1, POLA2, POLD1, POLD2, POLK, POLR2C, POLR2G, POP4, POU3F3, POU4F2, PPAT, PPIE, PPIL2, PPP1CA, PPP2R2A, PPRC1, PRAME, PRIM2, PRKAA1, PRKAG1, PRPF38A, PRPF4, PRR14, PRRC2B, PSMA2, PSMA3, PSMA4, PSMA5, PSMA7, PSMB2, PSMB3, PSMG1 (PMID 31285264)
- PTER, PUS7, QRICH1, QSER1, RAB31, RAB7A, RACGAP1, RACK1, RAD51AP1, RAD54B, RAD54L2, RAE1, RBAK, RBBP4, RBBP7, RBM14, RBM39, RBM4, RBM41, RBM6, RCC1, RCC2, RESF1, REV1, RFC1, RFC3, RFC4, RFWD3, RIN1, RIN2, RLIG1, RNASEH2A, RNF168, RNF169, RNF216, RNF4, RNF40, RNGTT, RNMT, RPA1, RPL10, RPL10L, RPL11, RPL13A, RPL14, RPL17, RPL18A, RPL24, RPL3, RPL31, RPL38, RPL5, RPL7, RPL8, RPLP1, RPS10-NUDT3, RPS11, RPS14, RPS16, RPS2, RPS23, RPS24, RPS3, RPS4X, RPS5, RPS6KA4, RPS7, RPS8, RPSA, RRP7A, RTKN2, RUNX3, RUVBL2, S100A4, SAE1, SAMD11, SAMHD1, SAP30, SARAF, SBNO2, SCAF11, SCD5, SCFD2, SCNM1, SDF4, SEC13, SELENBP1, SENP6, SESTD1, SETDB1, SF3B6, SH3RF2, SHB, SHLD2, SHMT1, SHPRH, SIK3, SIMC1, SIN3B, SIRT6, SIRT7, SIX4, SKI, SKIC8, SKIL, SKP2, SLC9D1, SLF1, SLU7, SLX4, SLX9, SMAD3, SMAD4, SMARCAD1, SMARCB1, SMARCD1, SMARCD2, SMC5, SMC6, SMOC1, SMTN, SMYD3, SNAI1, SNRNP35, SNRNP40, SNRNP48, SOX13, SP140L, SPC24, SPIDR, SPINK5, SPOCK1, SPOP, SPOUT1, SPRED2, SPTY2D1, SRBD1, SREBF2, SRGAP2C, SRM, SRP14, SSC4D, STAT2, STK38L, STRAP, SUMO1, SUPT16H, SUPT20H, TAF1D, TAF6 (PMID 31285264)
- TAF6L, TAF7, TAF9, TARBP1, TARDBP, TASOR, TATDN2, TBC1D31, TBL3, TCF7L2, TDG, TDP1, TDP2, TENT4B, TERF2, TERF2IP, TET3, TFAP2C, TFDP2, TFPI, TGFB2, THAP11, THAP4, THAP5, THAP8, THOC3, THOC7, TICRR, TIGD6, TIMP1, TIPARP, TKT, TMEM183A, TMPO, TNRC18, TOPORS, TP53INP1, TPX2, TRAIP, TRERF1, TRIM22, TRIM24, TRIM27, TRIM33, TRIM35, TRIM38, TRIM41, TRIM49, TRIM49B, TRMT1, TRPC4AP, TSEN34, TSHZ2, TSNAX, TSPYL1, TSPYL2, TSR1, TTC33, TTC38, TTC7A, TTC8, TUBGCP3, TXNIP, TXNRD1, TYW3, U2AF1, UBE2T, UBN2, UBR5, UBR7, UHRF1, USP1, USP22, UTP11, UTP18, UTP4, UTP6, UXT, VAV3, VDAC2, VEZF1, VPS51, VRK1, VRK3, VWA5A, WDR12, WDR36, WDR45, WDR6, WDR70, WDR74, WDR76, WDR77, WNT5A, WRN, WTAP, XBP1, XRCC4, XRN2, YEATS4, ZBED5, ZBTB12, ZBTB17, ZBTB2, ZBTB25, ZBTB26, ZBTB3, ZBTB33, ZBTB34, ZBTB37, ZBTB39, ZBTB44, ZBTB48, ZBTB5, ZBTB6, ZBTB7A, ZBTB8A, ZBTB9, ZC3H3, ZCCHC7, ZDBF2, ZFP14, ZFP3, ZFP30, ZFP62, ZFP64, ZFP69B, ZFP82, ZFP90, ZFP91, ZFR, ZFX, ZGRF1, ZHX1, ZIC3, ZKSCAN1, ZKSCAN2, ZKSCAN4, ZKSCAN5, ZKSCAN8, ZMAT2, ZMIZ1, ZMIZ2, ZMYM1, ZMYM2, ZNF100, ZNF106, ZNF107, ZNF112, ZNF12 (PMID 31285264)
- ZNF121, ZNF124, ZBTB35, ZNF133, ZNF136, ZNF14, ZNF140, ZNF142, ZNF146, ZNF155, ZNF16, ZNF160, ZNF165, ZNF169, ZNF17, ZNF174, ZNF175, ZNF18, ZNF180, ZNF181, ZNF184, ZNF189, ZNF195, ZNF200, ZNF205, ZNF212, ZNF214, ZNF215, ZNF221, ZNF224, ZNF225, ZNF226, ZNF227, ZNF234, ZNF235, ZNF24, ZNF250, ZNF251, ZNF254, ZNF256, ZNF26, ZNF263, ZNF267, ZNF276, ZNF28, ZNF280B, ZNF280D, ZNF281, ZNF282, ZNF283, ZNF284, ZNF285, ZNF296, ZNF3, ZNF300, ZNF302, ZNF304, ZNF311, ZNF318, ZNF322, ZNF324, NOAZFP, ZNF331, ZNF335, ZNF337, ZNF33A, ZNF343, ZNF345, ZNF347, ZNF35, ZNF354B, ZNF354C, ZNF365, ZNF37A, ZNF383, ZNF384, ZNF394, ZNF397, ZNF398, ZNF404, ZNF408, ZNF41, ZNF410, ZNF416, ZNF417, ZNF419, ZNF420, ZNF426, ZNF430, ZNF431, ZNF44, ZNF440, ZNF441, ZNF443, ZNF445, ZNF446, ZNF45, ZNF460, ZNF468, ZNF470, ZNF473, ZNF48, ZNF480, ZNF484, ZNF492, ZNF496, ZNF500, ZNF502, ZNF507, ZNF512, ZNF513, ZNF514, ZNF518B, ZNF519, ZNF525, ZNF526, ZNF529, ZNF530, ZNF544, ZNF546, ZNF548, ZNF549, ZNF551, ZNF552, ZNF555, ZNF561, ZNF562, ZNF564, ZNF566, ZNF567, ZNF568, ZNF569, ZNF570, ZNF571, ZNF572, ZNF574, ZNF584, ZNF587, ZNF587B, ZNF594, ZNF597, ZNF605, ZNF608, ZNF611, ZNF614, ZNF621, ZNF623, ZNF624, ZNF627, ZNF639 (PMID 31285264)
- ZNF655, ZNF658, ZNF662, ZNF664, ZNF668, ZNF672, ZNF675, ZNF678, ZNF680, ZNF69, ZNF691, ZNF695, ZNF697, ZNF7, ZNF700, ZNF710, ZNF713, ZNF714, ZNF721, ZNF727, ZNF736, ZNF74, ZNF746, ZNF749, ZNF76, ZNF765, ZNF766, ZNF77, ZNF770, ZNF771, ZNF772, ZNF773, ZNF775, ZNF776, ZNF778, ZNF780A, ZNF780B, ZNF784, ZNF785, ZNF787, ZNF79, ZNF790, ZNF791, ZNF799, ZNF808, ZNF81, ZNF816, ZNF823, ZNF84, ZNF841, ZNF845, ZNF850, ZNF860, ZNF865, ZNF888, ZNHIT6, ZSCAN12, ZSCAN21, ZSCAN22, ZSCAN31, ZSCAN32, ZSCAN4, ZSCAN9, ZXDA, ZXDC (PMID 31285264)

TAK-243 results in decreased sumoylation of protein:
- ABCF2, ABRAXAS1, ACIN1, ADAR, ADGRE5, ADNP, AHNAK2, AKAP17A, AKAP8, AMOT, ANAPC4, ANXA5, ARHGDIA, ARID2, ARID3A, ARID4A, ARID4B, ARL1, ATAD2, ATF7, ATP6V0C, BACH2, BARD1, BASP1, BAZ1B, BAZ2A, BCAS3, BCL11A, BCLAF1, BCORL1, BEND3, BMS1, BPTF, BRCA1, BRCA2, BRCC3, BRD1, BRD3, BRD4, BRD7, BRD8, BRMS1L, BRPF3, C1orf35, C5orf24, CAAP1, CACTIN, CALD1, CAMK2G, CAP1, CAST, CBL, CBX1, CBX5, CCAR1, CCNL1, CCT8, CD2AP, CDC5L, CDK11B, CDK12, CEBPD, CEBPZ, CENPB, CENPC, CEPT1, CERS1, CHAMP1, CHD1, CHD2, CHD4, CHORDC1, CIZ1, COIL, CREBBP, CTBP1, CTCF, CUX1, CWC22, DAD1, DDX17, DDX21, DDX23, DDX39A, DDX39B, DDX46, DEK, DGCR8, DHX8, DHX9, DIDO1, DKC1, DLGAP3, DMAP1, DNMT1, DOCK5, DPF2, DYNC1H1, EEF1A1P5, EEF1G, EEF2, EEF2K, EFTUD2, EHMT1, EIF2S2, EIF3J, EIF4A3, EIF5, EIF5B, ELOVL5, ENPP4, EP400, EPC1, EPC2, ESRRA, ETV6, FAF1, FAM111B, FHOD1, FIP1L1, FITM2, FLNA, FLNB, FLYWCH1, FNBP4, FOSL2, FOXC2, FOXP1, FOXP2, FOXP4, FUBP1, FUBP3, FYTTD1, GAR1, GATAD2A, GGCX, GLT8D2, GLYR1, GNL3, GPALPP1, GPATCH8, GPI, GSPT1, GTF2I, GTF3C1, H1-2, H2AC20, H2AZ2, H3C13, H4C15 (PMID 31285264)
- HCFC2, HDAC1, HDAC9, HMBOX1, HMG20A, HMGN5, HNRNPA3, HNRNPAB, HNRNPC, HNRNPK, HNRNPL, HNRNPR, HNRNPU, HNRNPUL1, HP1BP3, HSP90AA1, HTATSF1, HTT, ICMT, IER3IP1, IKZF5, ILF3, ING2, IRF2, IWS1, JUNB, JUND, KAT6B, KCTD1, KDM2B, KHDRBS1, KIF4A, KIF5B, KLC1, KMT2D, KRR1, L3MBTL2, LARP7, LCOR, LEO1, LIMA1, LLPH, LMNA, LMNB1, LUC7L3, LYAR, MACROH2A1, MAP1B, MAP7, MATR3, MBD1, MBD3, MBIP, MBTD1, MCM2, MCM4, MCM6, MDC1, MED7, MEPCE, MFAP1, MGA, MGST3, MITF, MON2, MORC2, MORC3, MPHOSPH10, MSANTD3, MTMR2, MYH9, MYO1B, MYOF, NAB1, NACC1, NAF1, NCBP3, NUCLEOLIN, NDUFB3, NFAT5, NFATC2, NFIC, NFIL3, NFRKB, NHP2, NIFK, NKTR, NOC3L, NOL4L, NOL7, NOL8, NOLC1, NOP2, NOP56, NOP58, NSRP1, NUP153, NUP214, PABPC4, PAFAH1B3, PALMD, PANX1, PAXBP1, PBRM1, PCF11, PDCD11, PDE3B, PDS5B, PGAM1, PGK1, PHF14, PHF23, PHF3, PHIP, PITPNM1, PLOD1, PML, PNISR, PNN, POGK, POGZ, POLR1G, POLR3D, POLR3E, POLR3F, PPHLN1, PPIG, PRDM11, PRDM2, PROX1, PRP4K, PRPF3, PRPF31, PRPF40A, PRPF40B, PRPF8, PSIP1, PSMC1, PSMC2, PSMC3, PSMD1, PSMD11, PSMD12, PSMD2, PUF60, PWWP2A, RAB5IF, RAB6A, RAC1, RAD21 (PMID 31285264)
- RAI1, RALY, RAN, RANBP2, RANBP3, RBBP6, RBM12B, RBM17, RBM19, RBM22, RBM25, RBM26, RBM28, RBM8A, RCOR1, RCOR3, REST, RLF, RNPS1, RPL23A, RPL27A, RPL4, RPL6, RREB1, RRS1, RSBN1, RSF1, RSL1D1, RTN4, RUVBL1, RXRA, SAFB, SAFB2, SALL1, SALL4, SAP130, SAP30BP, SARNP, SART1, SATB2, SDHC, SEC16A, SEC22A, SENP1, SETD2, SF3A1, SF3B2, SFN, SFSWAP, SLFN5, SLTM, SMARCA1, SMARCA4, SMARCA5, SMARCE1, SMC1A, SMCHD1, SNRNP200, SNRPD2, SON, SP1, SP3, SPEN, SPTAN1, SQSTM1, SREK1, SRRM1, SRRM2, SRSF10, SRSF11, SRSF2, SRSF3, SRSF4, SRSF6, SRSF7, STEAP3, SUDS3, SUPT3H, SUPT5H, SUPT6H, SUPT7L, SUZ12, SYMPK, SYNCRIP, TAF1, TAF5, TASOR2, TBCK, TCERG1, TCF20, TCOF1, TFAP4, TFE3, TFEB, THOC1, THOC2, THRAP3, TMED5, TMEM201, TMEM214, TOP1, TOP2A, TOP2B, TP53BP1, TRA2A, TRIM28, TRIO, TRPS1, TRRAP, TSC1, TTC14, TWF1, TXN, U2AF2, U2SURP, UBAP2L, UBP1, UIMC1, USP13, USP28, USP39, USP7, UTP15, UTP20, UTP3, VCP, VPS50, WAC, WBP4, WDR33, WDR43, WIZ, XPC, YBX1, YEATS2, YIPF4, YLPM1, YTHDC1, ZBED1, ZBED4, ZBTB14, ZBTB20, ZBTB21, ZBTB38, ZBTB4, ZBTB43, ZBTB45, ZC3H11A, ZC3H13, ZC3H14 (PMID 31285264)
- ZC3HC1, ZCCHC8, ZEB1, ZEB2, ZFHX3, ZHX2, ZMYM3, ZMYM4, ZMYND11, ZMYND8, ZNF148, ZNF202, ZNF280C, ZNF319, ZNF326, ZNF423, ZNF462, ZNF518A, ZNF532, ZNF579, ZNF592, ZNF629, ZNF638, ZNF646, ZNF687, ZNF711, ZNF777, ZNF800, ZNF827, ZZZ3 (PMID 31285264)

TAK-243 affects the sumoylation of protein:
- AHNAK, CBX3, CCNT2, CTNNA2, DCLRE1A, DHX38, DNMT3A, EHMT2, EPB41L2, FOXK2, GATAD2B, GINS3, HMGB1, INTS4, IRF2BP2, IRF2BPL, ITPR1, ITPRID2, KDM5B, KDM5C, LARP1, LRRFIP1, MAP4, MEF2A, NSD3, NUP50, PARP1, PRRC2C, RAD18, RANBP1, RBBP8, RBM15, RPL13, RPLP2, RPS3A, SAP18, SEC31A, SERBP1, SETX, SLX4IP, SMC3, SPIN1, STIP1, TIGD5, TPR, UTP14A, ZBTB1, ZC3H18, ZDHHC3, ZMYM6, ZNF451, ZNF467, ZNF92, ZSCAN25 (PMID 31285264)

TAK-243 affects the localization of protein:
- RNF4 (PMID 31285264)

Interactions in context:
- Cycloheximide inhibits the reaction [TAK-243 results in increased sumoylation of CDCA7L protein] (PMID 31285264)
- Cycloheximide inhibits the reaction [TAK-243 results in increased sumoylation of HIF1A protein] (PMID 31285264)
- Cycloheximide inhibits the reaction [TAK-243 results in increased sumoylation of MYC protein] (PMID 31285264)
- TAK-243 inhibits the reaction [Arsenic promotes the reaction [VCP protein binds to PML protein]] (PMID 36880596)
- Cycloheximide inhibits the reaction [TAK-243 affects the localization of RNF4 protein] (PMID 31285264)
- TAK-243 inhibits the reaction [Thalidomide results in increased degradation of and results in decreased expression of SALL4 protein] (PMID 30067223)

Effects on cell and tissue processes:
- TAK-243 results in decreased cellular metabolic process, in Neurons, Cell Line, Tumor (PMID 31285264)
- TAK-243 results in decreased cellular metabolic process, in HeLa Cells (PMID 31285264)
- TAK-243 results in decreased cellular metabolic process, in Bone and Bones, Cell Line, Tumor (PMID 31285264)
- Cycloheximide inhibits the reaction [TAK-243 results in increased protein sumoylation], in Neurons, Cell Line, Tumor (PMID 31285264)
- Cycloheximide inhibits the reaction [TAK-243 results in increased protein sumoylation], in HeLa Cells (PMID 31285264)
- Cycloheximide inhibits the reaction [TAK-243 results in increased protein sumoylation], in Bone and Bones, Cell Line, Tumor (PMID 31285264)
- PML protein affects the reaction [TAK-243 results in increased protein sumoylation], in HeLa Cells (PMID 31285264)
- TAK-243 results in increased protein sumoylation, in Neurons, Cell Line, Tumor (PMID 31285264)
- TAK-243 results in increased protein sumoylation, in HeLa Cells (PMID 31285264)
- TAK-243 results in increased protein sumoylation, in Bone and Bones, Cell Line, Tumor (PMID 31285264)
- TAK-243 results in increased protein sumoylation, in HEK293 Cells (PMID 31285264)
- UBE2I protein affects the reaction [TAK-243 results in increased protein sumoylation], in HEK293 Cells (PMID 31285264)
- TAK-243 results in decreased protein ubiquitination, in Neurons, Cell Line, Tumor (PMID 31285264)
- TAK-243 results in decreased protein ubiquitination, in HeLa Cells (PMID 31285264)
- TAK-243 results in decreased protein ubiquitination, in Bone and Bones, Cell Line, Tumor (PMID 31285264)
